Diagram of canonical actin cytoskeleton signaling pathway
Large-scale phosphotyrosine proteomic profiling of rat renal collecting duct epithelium reveals predominance of proteins involved in cell polarity determination. Boyang Zhao, et al. Am J Physiol Cell Physiol. 2012 Jan 1;302(1):C27-C45. PMC3328908, F10

Diagram of canonical actin cytoskeleton signaling pathway. Enriched phosphotyrosine proteins are shown in gray. Analysis and visualization using IPA (see methods).

Possible Homo sapiens genes, matched automatically to the figure's text: EGF, CRK, DAP, APC, GSN, AN
